unm_m513 (ZFIN:ZDB-GENE-070117-642)
GO-CAM causal activity model. Organism: Danio rerio.

Annotated activities:
- ZDB-GENE-070117-642 acts causally upstream of or within central nervous system maturation [PMID 9007242]
- ZDB-GENE-070117-642 acts causally upstream of or within ventricular system development [PMID 9007242]